CXCL12: pathway-derived functional interactions
Reactome functional interaction network. Organism: Homo sapiens.

- CXCL12 acts on [activation, same reaction] LCK.
- CXCL12 acts on [activation] BCAR1, CDC42, GNA13, PTK2, PXN, RAC1, RALB, SSH1, STAT1, STAT2, STAT3, STAT5A, STAT5B.
- CXCL12 acts on and is acted on by [activation, same complex, same reaction, shared input] GNB1, GNG2.
- CXCL12 acts on and is inhibited (-) by [activation, inhibition, same complex, shared input] GNAI1, GNAI2, GNAI3.
- CXCL12 acts on and is inhibited (-) by [activation, inhibition] GNAO1, GNAZ, RGS1.
- CXCL12 is acted on by [activation] ARR3, ARRB2, DNM1, GRK2, GRK6, HGS, ITCH.
- CXCL12 is acted on by [expression control] ESR1, HIF1A.
- CXCL12 is functionally linked, without direction, to [same complex, shared input] ACKR3, CXCR4, GNAT3, JAK2, PTPN11, PTPN6, PTPRC, ROBO1, SDC4, SLIT2, VAV1.
- CXCL12 is functionally linked, without direction, to [same reaction] BLK, FGR, FYN, HCK, LYN, SRC, YES1.
- CXCL12 is inhibited by (-) [inhibition] GPSM1, GPSM3.